Regulated entity: nicotinic acid-adenine dinucleotide phosphate
Type: small molecule
Organism: Homo sapiens
Identifier: CHEBI:76072

Curated causal relations that act on it:
BST1 (ADP-ribosyl cyclase/cyclic ADP-ribose hydrolase 2) up-regulates the quantity of nicotinic acid-adenine dinucleotide phosphate (small molecule) by chemical modification.
  Evidence (PMID 18626062; Homo sapiens): The membrane proteins CD38 and CD157 belong to an evolutionarily conserved family of enzymes that play crucial roles in human physiology. Expressed in distinct patterns in most tissues, CD38 (and CD157) cleaves NAD(+) and NADP(+), generating cyclic ADP ribose (cADPR), NAADP, and ADPR.

CD38 (ADP-ribosyl cyclase/cyclic ADP-ribose hydrolase 1) up-regulates the quantity of nicotinic acid-adenine dinucleotide phosphate (small molecule) by chemical modification.
  Evidence (PMID 18626062; Homo sapiens): The membrane proteins CD38 and CD157 belong to an evolutionarily conserved family of enzymes that play crucial roles in human physiology. Expressed in distinct patterns in most tissues, CD38 (and CD157) cleaves NAD(+) and NADP(+), generating cyclic ADP ribose (cADPR), NAADP, and ADPR.